Regulog: GntR - Pseudomonadaceae
Species: Pseudomonadaceae
Database: RegPrecise 3
Biological process: Gluconate utilization
Effector: Gluconate
Regulator family: LacI
Regulator type: Transcription factor
Regulation mode: repressor
Genomes: Azotobacter vinelandii AvOP (4 genes); Pseudomonas putida KT2440 (3 genes); Pseudomonas aeruginosa PAO1 (3 genes); Pseudomonas fluorescens Pf-5 (3 genes); Pseudomonas syringae pv. tomato str. DC3000 (3 genes); Pseudomonas stutzeri A1501 (4 genes); Pseudomonas entomophila L48 (3 genes); Pseudomonas mendocina ymp (4 genes)
Most common sites: CTGAGACAGCGCTACCTTAG, CTAAGGTAGCGCTGTCTCAG, GAAAGATAGCGCTGTCTCGC, CGAGGACAGCGCTATCCTGT, ACAGGATAGCGCTGTCCTCG, ATAAGATAGCGCTGTCTTTA

Regulated gene orthologs, most conserved first:
- gntR (Gluconate utilization transcriptional regulator GntR, LacI family): 8 of 8 genomes (Avin_27300, PP3415, PA2320, PFL_4581, PSPTO3563, PST_2198, PSEEN2422, Pmen_2566)
- gntT (High-affinity H+/gluconate symporter): 6 of 8 genomes (Avin_22470, PP3417, PA2322, PFL_4579, PSPTO3565, PSEEN2420)
- gntK (Thermoresistant gluconokinase (EC 2.7.1.12)): 6 of 8 genomes (Avin_27310, PP3416, PA2321, PFL_4580, PSPTO3564, PSEEN2421)
- gntKZ (Thermoresistant gluconokinase (EC 2.7.1.12) / Predicted gluconate TRAP family transporter DctM subunit fusion): 2 of 8 genomes (PST_2201, Pmen_2569)
- gntY (Predicted gluconate TRAP family transporter, DctQ subunit): 2 of 8 genomes (PST_2200, Pmen_2568)
- gntX (Predicted gluconate TRAP family transporter, DctP subunit): 2 of 8 genomes (PST_2199, Pmen_2567)
